Curated chemical-gene interactions, Comparative Toxicogenomics Database
Organism: Rattus norvegicus

Interactions in context:
- the compound binds to and results in decreased activity of P2RX2 protein (PMID 21207957)
- the compound inhibits the reaction [Adenosine Triphosphate results in increased activity of P2RX2 protein] (PMID 21207957)

Compound: 1-amino-4-(3-(4,6-dichloro(1,3,5)triazine-2-ylamino)phenylamino)-9,10-dioxo-9,10-dihydroanthracene-2-sulfonate (MeSH C575632)
